Reaction: undecaprenyl diphosphate [side 1] + Membrane LPS mixture [side 2] = OA ST [side 1] + Core oligosaccharide lipid A [side 1]
Not balanced or not checked. Transport between compartments.
Compounds:
- undecaprenyl diphosphate (MNXM1364680; chebi:53042), C55H92O7P2, charge 0, SMILES CC(C)=CCCC(C)=CCCC(C)=CCCC(C)=CCCC(C)=CCCC(C)=CCCC(C)=CCCC(C)=CCCC(C)=CCCC(C)=CCCC(C)=CCOP(=O)(O)OP(=O)(O)O
- Membrane LPS mixture (MNXM147150; biggM:colipaOA)
- OA ST (MNXM146598; biggM:OA_ST)
- Core oligosaccharide lipid A (MNXM47647; biggM:colipa), C176H307N2O100P4, charge -7, SMILES CCCCCCCCCCCCCC(=O)OC(CCCCCCCCCCC)CC(=O)OC1C(NC(=O)CC(CCCCCCCCCCC)OC(=O)CCCCCCCCCCC)C(OCC2OC(OP(=O)([O-])O)C(NC(=O)CC(O)CCCCCCCCCCC)C(OC(=O)CC(O)CCCCCCCCCCC)C2O)OC(COC2(C(=O)[O-])CC(OC3(C(=O)[O-])CC(OC4(C(=O)[O-])CC(O)C(O)C(C(O)CO)O4)C(OC4OC(C)C(O)C(O)C4O)C(C(O)CO)O3)C(OC3OC(C(O)CO)C(OP(=O)([O-])O)C(OC4OC(C(O)COC5OC(C(O)CO)C(O)C(O)C5O)C(OP(=O)([O-])O)C(OC5OC(COC6OC(CO)C(O)C(O)C6O)C(O)C(OC6OC(CO)C(O)C(O)C6OC6OC(COC7OC(C(O)CO)C(O)C(O)C7O)C(O)C(O)C6O)C5O)C4O)C3O)C(C(O)CO)O2)C1OP(=O)([O-])O

The same reaction in each source database:
- BiGG: H+ [periplasm] + Undecaprenyl diphosphate [periplasm] + Membrane LPS mixture [extracellular] = Core oligosaccharide lipid A [periplasm] + OA ST[p] [periplasm]

Names: O-antigen ligase

Source identifiers: BiGG OAL_ST
MetaNetX MNXR102109
